MNXR105882: Y+LAT2 Utilized transport

Reaction: L-asparagine (MNXM1107821) [side 1] + Na(+) (MNXM27) [side 1] + L-citrulline (MNXM732471) [side 2] = L-asparagine (MNXM1107821) [side 2] + Na(+) (MNXM27) [side 2] + L-citrulline (MNXM732471) [side 1]
Mass and charge balanced. Transport between compartments.

The same reaction in each source database:
- BiGG r1971 (Y+LAT2 Utilized transport): L-Asparagine [cytosol] + Sodium [cytosol] + L-Citrulline [extracellular] = L-Citrulline [cytosol] + L-Asparagine [extracellular] + Sodium [extracellular]
